# Agmatine
KEGG compound C00179
Also called: (4-Aminobutyl) guanidine

## Properties
Formula: C5H14N4
Exact mass: 130.1218
Mol weight: 130.19

## Reactions
L-Arginine <=> Agmatine + CO2 (R00566, EC 4.1.1.19)
Agmatine + H2O <=> Putrescine + Urea (R01157, EC 3.5.3.11)
Agmatine + H2O <=> N-Carbamoylputrescine + Ammonia (R01416, EC 3.5.3.12)
ATP + Agmatine <=> ADP + Phosphoagmatine (R01417, EC 2.7.3.10)
Agmatine + Urea <=> Arcaine + H2O (R01418, EC 3.5.3.20)
Benzoylagmatine + H2O <=> Benzoate + Agmatine (R01425, EC 3.5.1.40)
p-Coumaroyl-CoA + Agmatine <=> p-Coumaroylagmatine + CoA (R01617, EC 2.3.1.64)
Feruloyl-CoA + Agmatine <=> CoA + Feruloylagmatine (R09255, EC 2.3.1.64)
S-Adenosylmethioninamine + Agmatine <=> 5'-Methylthioadenosine + N1-(3-Aminopropyl)agmatine (R10338, EC 2.5.1.104)
ATP + Agmatine + [tRNA(Ile2)]-cytidine34 + H2O <=> [tRNA(Ile2)]-2-agmatinylcytidine34 + AMP + 2 Orthophosphate (R10496, EC 6.3.4.22)
N1-[(S)-3-amino-3-carboxypropyl]agmatine + NADP+ + H2O <=> Agmatine + L-Aspartate 4-semialdehyde + NADPH + H+ (R13291, EC 1.5.1.55)

## Pathways
Arginine and proline metabolism (map00330)
Biosynthesis of various plant secondary metabolites (map00999)
Metabolic pathways (map01100)
Biosynthesis of secondary metabolites (map01110)

## Modules
Polyamine biosynthesis, arginine => agmatine => putrescine => spermidine (M00133)

## Classification
Phytochemical compounds > Amino acid related compounds > Others > Amines

## Cross-references
CAS: 306-60-5
PubChem: 3479
ChEBI: 17431
KNApSAcK: C00001400
PDB-CCD: AG2[PDBj]
J-GLOBAL: J11.608D
